MCOLN1
Organism: Homo sapiens
Identifier: Q9GZU1
Protein name: Mucolipin-1

Regulation collected from pathway and interaction resources:
MCOLN2 (Mucolipin-2) activates MCOLN1 [HINT, TRIP; PMID 33961781, 35271311, 16606612, 19557826, 19885840, 20736310]
MCOLN3 (Mucolipin-3) activates MCOLN1 [TRIP; PMID 19522758, 19557826, 19885840, 20736310, 23469151]
PRKACA (cAMP-dependent protein kinase catalytic subunit alpha) inhibits MCOLN1 [PhosphoSite, SIGNOR, TRIP, iPTMnet; PMID 17988215]
FOXP3 (Forkhead box protein P3) regulates transcription of MCOLN1 [HTRIdb; PMID 20554955]
643961 acts on MCOLN1 [Guide2Pharma; PMID 20802798]
Phosphorylation at Ser557 by PRKACA [PhosphoSite, SIGNOR; PMID 17988215]
Phosphorylation at Ser559 by PRKACA [PhosphoSite, SIGNOR; PMID 17988215]
Binding partners, no direction known: MCOLN1 [HINT, IntAct; PMID 29019983, 30305615, 34171299]; SLC35E1 [HPRD, SPIKE, TRIP; PMID 16169070]; TRIM27 [HPRD, SPIKE; PMID 16169070, 16713569]

Intercellular roles and location: cell surface, extracellular, intracellular, ion channel, peripheral, plasma membrane, plasma membrane transmembrane, receptor, transmembrane, transporter